CDPethanolamine (cpd00444) in ModelSEED biochemistry

formula C11H19N4O11P2, charge -1, mass 445.0; SMILES Nc1ccn([C@@H]2O[C@H](COP(=O)([O-])OP(=O)([O-])OCC[NH3+])[C@@H](O)[C@H]2O)c(=O)n1; InChIKey WVIMUEUQJFPNDK-PEBGCTIMSA-M

Synonyms: 5'-O-({[(2-ammonioethoxy)phosphinato]oxy}phosphinato)cytidine; CDP-ethanolamine; CDP-ethanolamine cation; Cytidine diphosphate ethanolamine; cytidine diphosphate ethanolamine

KEGG C00570; MetaCyc CDP-ETHANOLAMINE; ChEBI 57876; BiGG cdpea

Formed in:
- CTP + H+ + Phosphoethanolamine <=> PPi + CDPethanolamine (rxn01479, EC 2.7.7.14)
- CMP + H+ + Plasmenylethanolamine <=> CDPethanolamine + 1-Alkenyl-2-acylglycerol (rxn07261, EC 2.7.8.1)
- CMP + H+ + Phosphatidylethanolamine (Ecoli) <=> CDPethanolamine + 1,2-Diacyl-sn-glycerol (rxn10077, EC 2.7.8.1)
- CMP + H+ + PhosphatidylethanolamineHpspecific <=> CDPethanolamine + 1-2-DiacylglycerolHpspecific (rxn10980, EC 2.7.8.1)
- CDPethanolamine [inside] <=> CDPethanolamine [outside] (rxn31874)
Consumed in:
- Ceramide + CDPethanolamine <=> CMP + H+ + Ceramide phosphoethanolamine (rxn01092, EC 2.7.8.-)
- L-Serine + CDPethanolamine <=> CMP + H+ + Serine phosphoethanolamine (rxn01865, EC 2.7.8.4)
- CDPethanolamine + 1,2-Diacyl-sn-glycerol <=> CMP + H+ + Phosphatidylethanolamine (rxn06092, EC 2.7.8.1)
- CDPethanolamine + 1-Alkyl-2-acylglycerol <=> CMP + H+ + 1-Alkyl-2-acylglycerophosphoethanolamine (rxn07100, EC 2.7.8.1)
- CDPethanolamine + 0.01 1,2-Diacylglycerol, yeast-specific <=> CMP + 0.01 Phosphatidylethanolamine (rxn09549)
- 2 UDP-glucose + 2 CDPethanolamine + 3 CMP-KDO + kdo2-lipid a + 3 ADP-L-glycero-D-manno-heptose <=> 3 ADP + 2 UDP + 3 CMP + 3 H+ + 2 CDP + lipopolysaccharide (Ecoli) (rxn10088)
- CDPethanolamine + 1,2-Diacyl-sn-glycerol <=> CMP + H+ + L-1-PHOSPHATIDYL-ETHANOLAMINE (rxn19681, EC 2.7.8.1)
- CDPethanolamine + 12dgr_BS <=> CMP + H+ + psetha_BS (rxn30109)
- CDPethanolamine + 1,2-Diacyl-sn-glycerol (1-octadecanoyl,2-(9Z)-octadecenoyl, 18:0/18:1(9Z)) <=> CMP + H+ + phosphatidylethanolamine (18:0/18:1(9Z)) (rxn35161)
- CDPethanolamine + 1,2-Diacyl-sn-glycerol (1-(11Z)-octadecenoyl,2-(9Z)-octadecenoyl, 18:1(11Z)/18:1(9Z)) <=> CMP + H+ + phosphatidylethanolamine (18:1(11Z)/18:1(9Z)) (rxn35162)
- CDPethanolamine + 1,2-Diacyl-sn-glycerol (1,2-di-(9Z)-octadecenoyl, 18:1(9Z)/18:1(9Z)) <=> CMP + H+ + phosphatidylethanolamine (18:1(9Z)/18:1(9Z)) (rxn35163)
- CDPethanolamine + 1,2-dipalmitoylglycerol <=> CMP + H+ + 1,2-dipalmitoyl-phosphatidyl-ethanolamine (rxn36716, EC 2.7.8.1)
- CDPethanolamine + 1,2-Diacyl-sn-glycerol <=> CMP + H+ + Phosphatidylethanolamine (rxn39322)
- CDPethanolamine + 1-Alkyl-2-acyl-glycerol <=> CMP + H+ + 1-Alkyl-2-acyl-glycerol-P-Etn (rxn44250)
- CDPethanolamine + a 1,2-diacyl-sn-glycerol <=> CMP + H+ + a 1,2-diacyl-sn-glycero-3-phosphoethanolamine (rxn50118)
- CDPethanolamine + 1-O-alkyl-2-acyl-sn-glycerol <=> CMP + H+ + 1-Alkyl-2-acylglycerophosphoethanolamine (rxn50479)
- CDPethanolamine + 1-O-(1Z-alkenyl)-2-acyl-sn-glycerol <=> CMP + H+ + 1-O-(1Z-alkenyl)-2-acyl-sn-glycero-3-phosphoethanolamine (rxn50484)
- CDPethanolamine + 1,2-di-(9Z-octadecenoyl)-glycerol <=> CMP + H+ + 1,2-(9Z-octadecenoyl)-sn-glycero-3-phosphoethanolamine (rxn51891)
- CDPethanolamine + an N-acylsphing-4-enine <=> CMP + H+ + Ceramide phosphoethanolamine (rxn52176)
- CDPethanolamine + an N-acyl-sphingoid base <=> CMP + H+ + an N-acyl-sphingoid 1-phosphoethanolamine (rxn52177)
- CDPethanolamine + 1,2-diolein <=> CMP + H+ + 1,2-(9Z-octadecenoyl)-sn-glycero-3-phosphoethanolamine (rxn53666)
- CDPethanolamine + 1-Hexadecanoyl-2-(9Z-octadecenoyl)-sn-glycerol <=> CMP + H+ + 1-Hexadecanoyl-2-(9Z-octadecenoyl)-sn-glycero-3-phosphoethanolamine (rxn53667)
- CDPethanolamine + 1,2-di-(9Z-hexadecenoyl)-sn-glycerol <=> CMP + H+ + 1-16:1-2-16:1-phosphatidylethanolamine (rxn53687)
- CDPethanolamine + Ceramides <=> CMP + H+ + an N-acyl-sphingoid 1-phosphoethanolamine (rxn60298)